# 5F-MDMB-PICA
KEGG compound C22803
Also called: Methyl (2S)-2-[1-(5-fluoropentyl)-1H-indole-3-carboxamido]-3,3-dimethylbutanoate

[Properties]
* Formula: C21H29FN2O3
* Exact mass: 376.2162
* Mol weight: 376.46

[Classification]
* Narcotics and psychotropics in Japan [br08308.html] > Narcotics by Cabinet Order Article 1 (163 substances)

[Cross-references]
* CAS: 1971007-88-1
* PubChem: 497620158
